Reaction: NADH (MNXM10) + 1-hydroxy-2-methyl-2-(E)-butenyl 4-diphosphate (MNXM1370497) = isopentenyl diphosphate (MNXM83) + NAD(+) (MNXM8) + H2O (WATER)
Mass and charge balanced.
Compounds:
- NADH (MNXM10; chebi:57945), C21H27N7O14P2, charge -2, SMILES NC(=O)C1=CN([C@@H]2O[C@H](COP(=O)([O-])OP(=O)([O-])OC[C@H]3O[C@@H](N4C=NC5=C4N=CN=C5N)[C@H](O)[C@@H]3O)[C@@H](O)[C@H]2O)C=CC1
- 1-hydroxy-2-methyl-2-(E)-butenyl 4-diphosphate (MNXM1370497; biggM:h2mb4p), C5H10O8P2, charge -2, SMILES CC(=CCOP(=O)([O-])OP(=O)([O-])O)CO
- isopentenyl diphosphate (MNXM83; chebi:128769), C5H9O7P2, charge -3, SMILES C=C(C)CCOP(=O)([O-])OP(=O)([O-])[O-]
- NAD(+) (MNXM8; chebi:57540), C21H26N7O14P2, charge -1, SMILES NC(=O)C1=CC=C[N+]([C@@H]2O[C@H](COP(=O)([O-])OP(=O)([O-])OC[C@H]3O[C@@H](N4C=NC5=C4N=CN=C5N)[C@H](O)[C@@H]3O)[C@@H](O)[C@H]2O)=C1
- H2O (WATER; mnx:WATER), H2O, charge 0, SMILES [H]O[H]

The same reaction in each source database:
- BiGG: H2O H2O + Isopentenyl diphosphate + Nicotinamide adenine dinucleotide = H+ + 1-hydroxy-2-methyl-2-(E)-butenyl 4-diphosphate + Nicotinamide adenine dinucleotide - reduced
- VMH: h + Nicotinamide adenine dinucleotide - reduced + 1-hydroxy-2-methyl-2-(E)-butenyl 4-diphosphate => Water + Nicotinamide adenine dinucleotide + Isopentenyl diphosphate

Names: 1-hydroxy-2-methyl-2-(E)-butenyl 4-diphosphate reductase (ipdp)
EC numbers: 1.17.1.2 (Transferred entry: 1.17.7.4)
Source identifiers: BiGG IPDPS, VMH IPDPS
MetaNetX MNXR195475
